# glcU to gdh operon

Organism: Bacillus subtilis 168
Source: SubtiWiki

Genes in order:
1. glcU (BSU_03920): unknown
2. gdh (BSU_03930): glucose 1-dehydrogenase (NAD)

Sigma factor: sigG
Repressed by: spoVT
